Curated chemical-gene interactions, Comparative Toxicogenomics Database
Organism: Brachionus koreanus

Effects on cell and tissue processes:
- [the compound results in increased positive regulation of transporter activity] which results in increased ABC-type xenobiotic transporter activity, in Body Regions (PMID 29306793)
- Verapamil inhibits the reaction [[the compound results in increased positive regulation of transporter activity] which results in increased ABC-type xenobiotic transporter activity], in Body Regions (PMID 29306793)
- verlukast inhibits the reaction [[the compound results in increased positive regulation of transporter activity] which results in increased ABC-type xenobiotic transporter activity], in Body Regions (PMID 29306793)
- the compound results in decreased multi-organism reproductive process (PMID 29306793)
- Verapamil promotes the reaction [the compound results in decreased multi-organism reproductive process] (PMID 29306793)
- verlukast promotes the reaction [the compound results in decreased multi-organism reproductive process] (PMID 29306793)
- the compound results in increased positive regulation of transporter activity, in Body Regions (PMID 29306793)
- Verapamil inhibits the reaction [the compound results in increased positive regulation of transporter activity], in Body Regions (PMID 29306793)
- verlukast inhibits the reaction [the compound results in increased positive regulation of transporter activity], in Body Regions (PMID 29306793)

Compound: molinate (MeSH C009821)
